Etesevimab (USAN)
KEGG drug D11944

Properties
Formula: C6436H9958N1710O2022S48
Exact mass: 145089.5550
Mol weight: 145179.39
Type: Peptide Monoclonal antibody
Sequence: (Heavy chain) EVQLVESGGG LVQPGGSLRL SCAASGFTVS SNYMSWVRQA PGKGLEWVSV IYSGGSTFYA DSVKGRFTIS RDNSMNTLFL QMNSLRAEDT AVYYCARVLP MYGDYLDYWG QGTLVTVSSA STKGPSVFPL APSSKSTSGG TAALGCLVKD YFPEPVTVSW NSGALTSGVH TFPAVLQSSG LYSLSSVVTV PSSSLGTQTY ICNVNHKPSN TKVDKRVEPK SCDKTHTCPP CPAPEAAGGP SVFLFPPKPK DTLMISRTPE VTCVVVDVSH EDPEVKFNWY VDGVEVHNAK TKPREEQYNS TYRVVSVLTV LHQDWLNGKE YKCKVSNKAL PAPIEKTISK AKGQPREPQV YTLPPSREEM TKNQVSLTCL VKGFYPSDIA VEWESNGQPE NNYKTTPPVL DSDGSFFLYS KLTVDKSRWQ QGNVFSCSVM HEALHNHYTQ KSLSLSPGK (Light chain) DIVMTQSPSS LSASVGDRVT ITCRASQSIS RYLNWYQQKP GKAPKLLIYA ASSLQSGVPS RFSGSGSGTD FTLTISSLQP EDFATYYCQQ SYSTPPEYTF GQGTKLEIKR TVAAPSVFIF PPSDEQLKSG TASVVCLLNN FYPREAKVQW KVDNALQSGN SQESVTEQDS KDSTYSLSST LTLSKADYEK HKVYACEVTH QGLSSPVTKS FNRGEC (Disulfide bride: H22-H95, H146-H202, H222-L216, H228-H'228, H231-H'231, H263-H323, H369-H427, H'22-H'95, H'146-H'202, H'222-L'216, H'263-H'323, H'369-H'427, L23-L88, L136-L196, L'23-L'88, L'136-L'196)

Efficacy
Antiviral

Diseases
Coronavirus disease 2019

Targets
SARS-CoV-2 spike glycoprotein

Pathways of the targets
Viral genome structure (ko03230)
Virion - Coronavirus (ko03262)
Coronavirus disease (ko05171)

Networks
SARS coronavirus 2 (SARS-CoV-2) (nt06171)

Class
Antiviral
DG03174  Anti-SARS-CoV-2 agent

Classification
Drug groups > Antiviral > DG03174  Anti-SARS-CoV-2 agent
Antimicrobials > Antivirals > Entry, fusion or uncoating inhibitor > Coronavirus spike protein

Comment
Treatment of SARS-CoV-2 Infection (COVID-19)

Cross-references
CAS: 2423948-94-9
PubChem: 497620357
